# Metyrapone
KEGG compound C07205

[Properties]
* Formula: C14H14N2O
* Exact mass: 226.1106
* Mol weight: 226.27

[Comment]
* Same as: D00410

[Cross-references]
* CAS: 54-36-4
* PubChem: 9414
* ChEBI: 44241
* PDB-CCD: MYT[PDBj]
* J-GLOBAL: J1.369B
